Relations of Homo sapiens CADM3-AS1 in Comparative Toxicogenomics Database, through Pathway Commons

CADM3-AS1 is affected by formaldehyde [PMID 28937961].